Acyl-protein thioesterase 2 (gene LYPLA2, UniProt Q9WTL7, HMDBP12166); also called APT-2, Lysophospholipase 2, Lysophospholipase II, LPL-II, LysoPLA II, mLyso II

Organism: Mus musculus
EC: 3.1.2.-, 3.1.2.22
Specific function: Acts as a acyl-protein thioesterase hydrolyzing fatty acids from S-acylated cysteine residues in proteins such as trimeric G alpha proteins, GAP43, ZDHHC6 or HRAS (By similarity). Deacylates GAP43 (By similarity). Mediates depalmitoylation of ZDHHC6 (By similarity). Has lysophospholipase activity (PubMed:10064901). Hydrolyzes prostaglandin glycerol esters (PG-Gs) (PubMed:25301951). Hydrolyzes PG-Gs in the following order prostaglandin D2-glycerol ester (PGD2-G) > prostaglandin E2 glycerol ester (PGE2-G) > prostaglandin F2-alpha-glycerol ester (PGF2-alpha-G) (By similarity). Hydrolyzes 1-arachidonoylglycerol but not 2-arachidonoylglycerol or arachidonoylethanolamide (By similarity).
Domains: Abhydrolase_2 (PF02230)

Reactions
Palmitoyl-protein + Water = Palmitic acid + protein (experimental data)

Associated metabolites
1-Arachidonoylglycerol

Pathways
Glycerophospholipid metabolism (map00564)

Gene Ontology
Biological process: protein depalmitoylation; prostaglandin catabolic process; acylglycerol catabolic process; fatty acid metabolic process
Cellular component: Golgi stack; cytoplasm
Molecular function: carboxylic ester hydrolase activity; palmitoyl-(protein) hydrolase activity; lysophospholipase activity

References
PMID 15489334, PMID 16141072, PMID 21183079, PMID 10064901, PMID 25301951